A lipid-related gene of Arabidopsis thaliana (LIPID MAPS Proteome Database).

EC Number: 3.1.1.-
Summary: Encodes a lipase that hydrolyzes phosphatidylcholine, glycolipids as well as triacylglycerols.
Disruption Phenotype: No visible phenotype under standard growth phenotype. {ECO:0000269 PubMed:20348210}.
Function: Acylhydrolase that catalyzes the hydrolysis of phosphatidylcholine at the sn-1 position. Has a strong galactolipase activity toward digalactosyldiacylglycerol (DGDG). Hydrolyzes triacylglycerol (TAG), but has a low activity toward phosphatidylcholine (PC) and monogalactosyldiacylglycerol (MGDG).
Induction: Not induced by wounding. {ECO:0000269 PubMed:18267087}.
Similarity: Belongs to the AB hydrolase superfamily. Lipase family. {ECO:0000305}.
Subcellular Location: Plastid, chloroplast {ECO:0000305}.
Tissue Specificity: Ubiquitous. Hihgest expression in flowers and seedlings. {ECO:0000269 PubMed:19527719}.
BioCyc pathways: phosphatidylcholine acyl editing; phospholipases; triacylglycerol degradation
GO function: galactolipase activity (IDA); phosphatidylcholine 1-acylhydrolase activity (IDA); triglyceride lipase activity (IDA)
GO process: lipid catabolic process (IEA)
GO component: chloroplast (IDA)
Domains: Alpha/Beta hydrolase fold; Fungal lipase-like domain

The entry described above is PLA-I{beta]2, phospholipase A1-Ibeta2 (Arabidopsis thaliana).